MNXR153660: Glycolipid 16-alpha-D-mannosyltransferase

Reaction: PIM2 + GDP = GDP-alpha-D-mannose + Phosphatidylinositol mannoside (tuberculosis)
Not balanced or not checked.
Compounds:
- PIM2 (MNXM107973; chebi:68562), C56H105O23P, charge 0, SMILES CCCCCCCCCCCCCCCC(=O)OCC(COP(=O)(O)O[C@@H]1[C@H](O[C@H]2O[C@H](CO)[C@@H](O)[C@H](O)[C@@H]2O)[C@H](O)[C@@H](O)[C@H](O)[C@H]1O[C@H]1O[C@H](CO)[C@@H](O)[C@H](O)[C@@H]1O)OC(=O)CCCCCCCCC(C)CCCCCCCC
- GDP (MNXM1103285; chebi:58189), C10H12N5O11P2, charge -3, SMILES NC1=NC2=C(N=CN2[C@@H]2O[C@H](COP(=O)([O-])OP(=O)([O-])[O-])[C@@H](O)[C@H]2O)C(=O)N1
- GDP-alpha-D-mannose (MNXM1104188; chebi:57527), C16H23N5O16P2, charge -2, SMILES NC1=NC2=C(N=CN2[C@@H]2O[C@H](COP(=O)([O-])OP(=O)([O-])O[C@H]3O[C@H](CO)[C@@H](O)[C@H](O)[C@@H]3O)[C@@H](O)[C@H]2O)C(=O)N1
- Phosphatidylinositol mannoside (tuberculosis) (MNXM162771; biggM:PIM1)

The same reaction in each source database:
- BiGG G16MTM6: GDP C10H12N5O11P2 + H+ + Phosphatidylinositol mannoside di-mannose (tuberculosis) = GDP-D-mannose + Phosphatidylinositol mannoside (tuberculosis)
- ModelSEED rxn10743 (Glycolipid 16-alpha-D-mannosyltransferase; G16MTM6): GDP-mannose + phosphatidylinositol mannoside (tuberculosis) = GDP + phosphatidylinositol mannoside di-mannose (tuberculosis)
